Left side:
- a ganglioside GA2 (d18:1(4E)) [N-acetyl-β-D-galactosaminyl-(1→4)-β-D-galactosyl-(1→4)-β-D-glucosylceramide]: CHEBI:27731; formula C39H69N2O18R, charge 0; SMILES *C(=O)N[C@@H](CO[C@@H]1O[C@H](CO)[C@@H](O[C@@H]2O[C@H](CO)[C@H](O[C@@H]3O[C@H](CO)[C@H](O)[C@H](O)[C@H]3NC(C)=O)[C@H](O)[C@H]2O)[C@H](O)[C@H]1O)[C@H](O)/C=C/CCCCCCCCCCCCC
- CMP-N-acetyl-beta-neuraminate [CMP-N-acetyl-β-neuraminate(2−)]: CHEBI:57812; formula C20H29N4O16P, charge -2; SMILES CC(=O)N[C@H]1[C@H]([C@H](O)[C@H](O)CO)O[C@](OP(=O)([O-])OC[C@H]2O[C@@H](n3ccc(N)nc3=O)[C@H](O)[C@@H]2O)(C(=O)[O-])C[C@@H]1O
Right side:
- a ganglioside GM2 (d18:1(4E)) [β-D-GalNAc-(1→4)-[α-Neu5Ac-(2→3)]-β-D-Gal-(1→4)-β-D-Glc-(1↔1')-Cer(1−)]: CHEBI:71502; formula C50H85N3O26R, charge -1; SMILES *C(=O)N[C@@H](CO[C@@H]1O[C@H](CO)[C@@H](O[C@@H]2O[C@H](CO)[C@H](O[C@@H]3O[C@H](CO)[C@H](O)[C@H](O)[C@H]3NC(C)=O)[C@H](O[C@]3(C(=O)[O-])C[C@H](O)[C@@H](NC(C)=O)[C@H]([C@H](O)[C@H](O)CO)O3)[C@H]2O)[C@H](O)[C@H]1O)[C@H](O)/C=C/CCCCCCCCCCCCC
- CMP [cytidine 5'-monophosphate(2−)]: CHEBI:60377; formula C9H12N3O8P, charge -2; SMILES Nc1ccn([C@@H]2O[C@H](COP(=O)([O-])[O-])[C@@H](O)[C@H]2O)c(=O)n1
- H(+) [hydron]: CHEBI:15378; formula H, charge 1; SMILES [H+]
Reaction SMILES (left to right): *C(=O)N[C@@H](CO[C@@H]1O[C@H](CO)[C@@H](O[C@@H]2O[C@H](CO)[C@H](O[C@@H]3O[C@H](CO)[C@H](O)[C@H](O)[C@H]3NC(C)=O)[C@H](O)[C@H]2O)[C@H](O)[C@H]1O)[C@H](O)/C=C/CCCCCCCCCCCCC.[H][C@@]1([C@H](O)[C@H](O)CO)O[C@](OP(=O)([O-])OC[C@H]2O[C@@H](N3C=CC(N)=NC3=O)[C@H](O)[C@@H]2O)(C(=O)[O-])C[C@H](O)[C@H]1NC(C)=O>>*C(=O)N[C@@H](CO[C@@H]1O[C@H](CO)[C@@H](O[C@@H]2O[C@H](CO)[C@H](O[C@@H]3O[C@H](CO)[C@H](O)[C@H](O)[C@H]3NC(C)=O)[C@H](O[C@]3(C(=O)[O-])C[C@H](O)[C@@H](NC(C)=O)[C@H]([C@H](O)[C@H](O)CO)O3)[C@H]2O)[C@H](O)[C@H]1O)[C@H](O)/C=C/CCCCCCCCCCCCC.NC1=NC(=O)N([C@@H]2O[C@H](COP(=O)([O-])[O-])[C@@H](O)[C@H]2O)C=C1.[H+]
Status: approved, chemically balanced.

Literature: PMID:16934889

These participants make up RHEA:48416: a ganglioside GA2 (d18:1(4E)) + CMP-N-acetyl-beta-neuraminate = a ganglioside GM2 (d18:1(4E)) + CMP + H(+)
Cross-references: MetaCyc RXN-18292
General form of 1 reaction(s):
- ganglioside GA2 (d18:1(4E)/18:0) + CMP-N-acetyl-beta-neuraminate = ganglioside GM2 (d18:1(4E)/18:0) + CMP + H(+) (RHEA:41776)
